Schematic illustration of the formation and intracellular pathway of DSNS
Dual secured nano-melittin for the safe and effective eradication of cancer cells. Cheng Bei, et al. J Mater Chem B Mater Biol Med. 2015 Jan 7;3(1):25-29. PMC4342614, SF1
